D-tagatose 6-phosphate degradation in Enterobacter sp. (strain 638)

Class: Carbohydrate metabolism

Sub-pathway: D-glyceraldehyde 3-phosphate and glycerone phosphate from D-tagatose 6-phosphate
Step 2 of 2: D-tagatose-1,6-bisphosphate aldolase subunit KbaY, gene kbaY (Ent638_3578), UniProt A4WEV6, EC 4.1.2.40
  D-tagatofuranose 1,6-bisphosphate = D-glyceraldehyde 3-phosphate + dihydroxyacetone phosphate [RHEA:22948]
  Cofactors: Zn(2+)
  Evidence for the pathway: by sequence model
Step 2 of 2: D-tagatose-1,6-bisphosphate aldolase subunit KbaZ, gene kbaZ (Ent638_3572), UniProt A4WEV0
  Function: Component of the tagatose-1,6-bisphosphate aldolase KbaYZ that is required for full activity and stability of the Y subunit. Could have a chaperone-like function for the proper and stable folding of KbaY. When expressed alone, KbaZ does not show any aldolase activity.
  Evidence for the pathway: by sequence model
